Organism: Moraxellaceae
Source: RegPrecise 3
Regulator type: Transcription factor
Regulation mode: repressor
Genomes: Acinetobacter sp. ADP1 (8 genes); Acinetobacter baumannii AB0057 (1 genes)
Most common sites: ATTTTACTAAATGGTAAAAA, TTTTGCCCCATCGGAAACAA, TTTTTACCATTTAGTAAAAT, TTTTTATTCATTGGTCAAAA, TATTTACCATTTGGTAAAAT, ATTTTACCAAATGGTTAAAA

Regulated gene orthologs, most conserved first:
- rutG2 (Uracil permease): 2 of 2 genomes (ACIAD3628, AB57_3907)
- rutA (Pyrimidine oxygenase): 1 of 2 genomes (ACIAD0027)
- rutB (Peroxyureidoacrylate / ureidoacrylate amido hydrolase): 1 of 2 genomes (ACIAD0028)
- rutC (Aminoacrylate peracid reductase): 1 of 2 genomes (ACIAD0029)
- rutF (Flavin reductase): 1 of 2 genomes (ACIAD0030)
- rutG (Uracil permease): 1 of 2 genomes (ACIAD0031)
- rutR (Transcriptional regulator RutR of pyrimidine catabolism, TetR family): 1 of 2 genomes (ACIAD0026)
- rutD (Aminoacrylate hydrolase): 1 of 2 genomes (ACIAD0025)

Regulog: RutR - Moraxellaceae
Biological process: Pyrimidine utilization
Effector: Uracil
Regulator family: TetR
